A drug

Properties
  Formula: C4H4O4
  Exact mass: 116.0110
  Mol weight: 116.07

Efficacy
  Antipsoriatic, Pharmaceutic aid (acidifier)

This drug is Fumaric acid (NF).
KEGG drug D02308

Classification
  Anatomical Therapeutic Chemical (ATC) classification > D DERMATOLOGICALS > D05 ANTIPSORIATICS > D05A ANTIPSORIATICS FOR TOPICAL USE > D05AX Other antipsoriatics for topical use > D05AX01 Fumaric acid

Comment
  Same as: C00122
  ATC code: D05AX01

Cross-references
  CAS: 110-17-8
  PubChem: 7849367
  PDB-CCD: FUM[PDBj]
  LigandBox: D02308
  NIKKAJI: J2.880K
